Kinetic measurements of one enzymatic reaction
Methylacidiphilum fumariolicum: alcohol dehydrogenase (cytochrome c) (EC 1.1.2.8), xoxF (I0JWN7). Source: Rare earth metals are essential for methanotrophic life in volcanic mudpots (PMID 24034209).
  forward direction; rate law Michaelis-Menten; pH 7, 40 °C; concentration(Formaldehyde) 0 to 7e-05 M, Km(Formaldehyde) 7e-06 M
Methylobacterium extorquens: With other acceptors (EC 1.1.99), exaF (C5AXV8). Source: Pyrroloquinoline Quinone Ethanol Dehydrogenase in Methylobacterium extorquens AM1 Extends Lanthanide-Dependent Metabolism to Multicarbon Substrates (PMID 27573017).
  forward direction; cofactor La3+; rate law Michaelis-Menten; pH 9, 30 °C; concentration(La3+) 0.0001 M, concentration(PQQ) 0.01 M, concentration(Formaldehyde) 0 to 0.001 M, Km(Formaldehyde) 6.6e-05 M, concentration(unknown compound) 0.0035 to 0.03 mg/ml, Vmax 0.000135 katal g^-1, kcat/Km(Formaldehyde) 2.59e+05 M^-1 s^-1

Reaction: H2O + Formaldehyde + PQQ <-> Formate + PQQH2 (SABIO-RK)